Baclofen
Danio rerio, Comparative Toxicogenomics Database, MeSH D001418

Baclofen binds to protein:
- gabbr1a, gabbr2 (PMID 17496723)

Effects on cell and tissue processes:
- Baclofen results in decreased chemosensory behavior (PMID 29499247)
- Baclofen results in decreased positive regulation of locomotion involved in locomotory behavior (PMID 29499247)
